Organism: Homo sapiens (Human)

Member: tRNA wybutosine-synthesizing protein 4, gene LCMT2, UniProt O60294, EC 2.1.1.290, 2.3.1.231
  7-[(3S)-3-amino-3-carboxypropyl]wyosine(37) in tRNA(Phe) + S-adenosyl-L-methionine = 7-[(3S)-(3-amino-3-methoxycarbonyl)propyl]wyosine(37) in tRNA(Phe) + S-adenosyl-L-homocysteine [RHEA:36903]
  7-[(3S)-(3-amino-3-methoxycarbonyl)propyl]wyosine(37) in tRNA(Phe) + S-adenosyl-L-methionine + CO2 = wybutosine(37) in tRNA(Phe) + S-adenosyl-L-homocysteine + 2 H(+) [RHEA:37119]
  Location: Cytoplasm
Member: S-adenosyl-L-methionine-dependent tRNA 4-demethylwyosine synthase TYW1, gene TYW1, UniProt Q9NV66, EC 4.1.3.44
  N(1)-methylguanosine(37) in tRNA(Phe) + pyruvate + S-adenosyl-L-methionine => 4-demethylwyosine(37) in tRNA(Phe) + 5'-deoxyadenosine + L-methionine + CO2 + H2O [RHEA:36347]
  Cofactors: [4Fe-4S] cluster
  Function: Involved in the biosynthesis of wybutosine, a hyper modified guanosine with a tricyclic base located at position 37 of eukaryotic phenylalanine tRNA (tRNA(Phe)) that contributes to maintenance of the translational reading frame. Catalyzes the condensation of N-methylguanine with 2 carbon atoms from pyruvate to form the tricyclic 4-demethylwyosine, an intermediate in wybutosine biosynthesis.
Member: S-adenosyl-L-methionine-dependent tRNA 4-demethylwyosine synthase TYW1B, gene TYW1B, UniProt Q6NUM6, EC 4.1.3.44
  N(1)-methylguanosine(37) in tRNA(Phe) + pyruvate + S-adenosyl-L-methionine => 4-demethylwyosine(37) in tRNA(Phe) + 5'-deoxyadenosine + L-methionine + CO2 + H2O [RHEA:36347]
  Cofactors: [4Fe-4S] cluster
Member: tRNA wybutosine-synthesizing protein 2 homolog, gene TYW2, UniProt Q53H54, EC 2.5.1.114
  4-demethylwyosine(37) in tRNA(Phe) + S-adenosyl-L-methionine = 4-demethyl-7-[(3S)-3-amino-3-carboxypropyl]wyosine(37) in tRNA(Phe) + S-methyl-5'-thioadenosine + H(+) [RHEA:36355] PMID:22761755
  Function: S-adenosyl-L-methionine-dependent transferase that acts as a component of the wybutosine biosynthesis pathway. Wybutosine is a hyper modified guanosine with a tricyclic base found at the 3'-position adjacent to the anticodon of eukaryotic phenylalanine tRNA. Catalyzes the transfer of the alpha-amino-alpha-carboxypropyl (acp) group from S-adenosyl-L-methionine to the C-7 position of 4-demethylwyosine (imG-14) to produce wybutosine-86.
  Evidence for the pathway: experimental (PMID:22761755)
Member: tRNA wybutosine-synthesizing protein 3 homolog, gene TYW3, UniProt Q6IPR3, EC 2.1.1.282
  4-demethyl-7-[(3S)-3-amino-3-carboxypropyl]wyosine(37) in tRNA(Phe) + S-adenosyl-L-methionine => 7-[(3S)-3-amino-3-carboxypropyl]wyosine(37) in tRNA(Phe) + S-adenosyl-L-homocysteine + H(+) [RHEA:36635]
Member: tRNA wybutosine-synthesizing protein 5, gene TYW5, UniProt A2RUC4, EC 1.14.11.42
  7-[(3S)-3-amino-3-carboxypropyl]wyosine(37) in tRNA(Phe) + 2-oxoglutarate + O2 => 7-(2-hydroxy-3-amino-3-carboxypropyl)wyosine(37) in tRNA(Phe) + succinate + CO2 [RHEA:37899] PMID:20739293, PMID:20972222
  Cofactors: Fe(2+)
  Evidence for the pathway: experimental (PMID:20739293, PMID:20972222)

Pathway: wybutosine-tRNA(Phe) biosynthesis (trna modification) in Homo sapiens (Human).
